Reaction: hydroxyacetone + Oxidized-Flavoproteins + H2O = acetone + Reduced-Flavoproteins + O2
Not balanced or not checked.
Compounds:
- hydroxyacetone (MNXM1744; chebi:27957), C3H6O2, charge 0, SMILES CC(=O)CO
- Oxidized-Flavoproteins (MNXM729102; seedM:cpd27744), C12H9N4O2*, charge 0, SMILES [*]N1C2=CC(C)=C(C)C=C2N=C2C(=O)NC(=O)N=C21
- H2O (WATER; mnx:WATER), H2O, charge 0, SMILES [H]O[H]
- acetone (MNXM398; chebi:15347), C3H6O, charge 0, SMILES CC(C)=O
- Reduced-Flavoproteins (MNXM728243; seedM:cpd28070), C12H11N4O2*, charge 0, SMILES [*]N1C2=CC(C)=C(C)C=C2NC2C(=O)NC(=O)N=C21
- O2 (MNXM735438; chebi:15379), O2, charge 0, SMILES O=O

The same reaction in each source database:
- ModelSEED: O2 + Acetone + Reduced-Flavoproteins = H2O + H+ + Acetol + Oxidized-Flavoproteins

Names: RXN-8630.c; RXN-8630.r; unspecific monooxygenase
EC numbers: 1.14.14.1 (unspecific monooxygenase)
Source identifiers: ModelSEED rxn25044, ModelSEED rxn25045
MetaNetX MNXR177268
